Reaction: PMF [side 1] + (R)-lactate [side 1] = PMF [side 2] + (R)-lactate [side 2]
Mass and charge balanced. Transport between compartments.
Compounds:
- PMF (MNXM01; mnx:PMF), H, charge 1, SMILES [H+]
- (R)-lactate (MNXM1371362; chebi:16004), C3H5O3, charge -1, SMILES C[C@@H](O)C(=O)[O-]

The same reaction in each source database:
- BiGG: H+ [cytosol] + D-Lactate [cytosol] = H+ [extracellular] + D-Lactate [extracellular]
- BiGG: H+ [cytosol] + D-Lactate [cytosol] = H+ [periplasm] + D-Lactate [periplasm]
- BiGG: H+ [mitochondrion] + D-Lactate [mitochondrion] = H+ [cytosol] + D-Lactate [cytosol]
- MetaCyc: (R)-lactate [outside] + H+ [outside] => (R)-lactate [inside] + H+ [inside]
- Rhea: (R)-lactate(in) + H(+)(in) = (R)-lactate(out) + H(+)(out)
- ModelSEED: H+ [outside] + D-Lactate [outside] = H+ [inside] + D-Lactate [inside]
- ModelSEED: H+ [inside] + D-Lactate [inside] = H+ [outside] + D-Lactate [outside]
- VMH: h [extracellular] + D-lactate [extracellular] => h [cytosol] + D-lactate [cytosol]
- VMH: h [periplasm] + D-lactate [periplasm] => h [cytosol] + D-lactate [cytosol]
- VMH: h [cytosol] + D-lactate [cytosol] => h [mitochondrion] + D-lactate [mitochondrion]

Names: D lactate transport via proton symport; D-lactate transport via proton symport (periplasm); D lactate transport mitochondrial; lactate:proton symport; D-LACt2pp; D-lactate transport; D-lactate transport via proton symport; D-lactate transport, mitochondrial; D-LACtm; D-LACt2

Source identifiers: BiGG D_LACt2, BiGG D_LACt2pp, BiGG D_LACtm, MetaCyc TRANS-RXN0-515, Rhea 71791, ModelSEED rxn08350, ModelSEED rxn09772, ModelSEED rxn10171, VMH D-LACt2, VMH D_LACt2, VMH D_LACt2pp, VMH D_LACtm
MetaNetX MNXR97838
